cornusiin E (cpd25506) in ModelSEED biochemistry

formula C82H56O52, charge -2, mass 1858.0; SMILES O=C(O[C@@H]1O[C@@H]2COC(=O)c3cc(O)c(O)c(O)c3-c3c(cc(Oc4c(C(=O)O[C@H]5[C@H](OC(=O)c6cc(O)c([O-])c(O)c6)O[C@@H]6COC(=O)c7cc(O)c(O)c(O)c7-c7c(cc(O)c(O)c7O)C(=O)O[C@H]6[C@@H]5OC(=O)c5cc(O)c(O)c(O)c5)cc(O)c(O)c4O)c([O-])c3O)C(=O)O[C@H]2[C@H](OC(=O)c2cc(O)c(O)c(O)c2)[C@H]1OC(=O)c1cc(O)c(O)c(O)c1)c1cc(O)c(O)c(O)c1; InChIKey DPFDPBNAIOIBJC-YLVKXZTISA-L

MetaCyc CPD-8950

Formed in:
- O2 + 5 H+ + 2 Eugeniin => 3 H2O + cornusiin E (rxn25105, EC 1.10.3.-)
- O2 + 4 Eugeniin => 2 H2O + 2 cornusiin E (rxn41158)